A compound

Reactions:
Bacteriohopanetetrol-glucosamine <=> this compound (R11117)

This compound is Bacteriohopanetetrol cyclitol ether.
KEGG compound C21122
Also called: Tetrahydroxybacteriohopane cyclitol ether
